MNXR160535: Phosphoethanolamine N-methyl transferase

Reaction: N-Methylethanolamine phosphate (MNXM1093358) + S-adenosyl-L-homocysteine (MNXM1102167) = S-adenosyl-L-methionine (MNXM1363767) + phosphoethanolamine (MNXM187)
Not balanced or not checked.

The same reaction in each source database:
- BiGG PETHMT_c (Phosphoethanolamine N-methyl transferase): S-Adenosyl-L-homocysteine + H+ + N-Methylethanolamine phosphate = S-Adenosyl-L-methionine + Ethanolamine phosphate C2H7NO4P
